SNORD116-18 (Homo sapiens): relations recorded in Comparative Toxicogenomics Database

SNORD116-18 is affected by benzo[a]pyrene [PMID 27901495]; paracetamol [PMID 22230336].